A human gene variant entry

Variations
- mutations; OmimVar: 165330

Networks
- WNT signaling (nt06505)

Diseases
- Tetra-amelia syndrome (H00636)

Name of this variant: WNT3 mutation
KEGG variant 7473v1, Homo sapiens
Type: Loss of function
Gene: WNT3  Wnt family member 3

References
- MacDonald BT et al. Wnt/beta-catenin signaling: components, mechanisms, and diseases. Dev Cell 17:9-26 (2009) PMID:19619488
